EC 1.14.13.6: orcinol 2-monooxygenase (BRENDA)
Reaction: orcinol + NADH + H+ + O2 = 2,3,5-Trihydroxytoluene + NAD+ + H2O
Class: Oxidoreductases > Acting on paired donors, with incorporation or reduction of molecular oxygen > With NADH or NADPH as one donor, and incorporation of one atom of oxygen into the other donor
Synonyms: orcinol hydroxylase, oxygenase, orcinol 2-mono
MetaCyc pathways: gamma-resorcylate degradation II; orcinol degradation
BRENDA pathways: resorcinol degradation

Flashner, M.S.; Massey, V. Flavoprotein oxygenases (1974), Mol. Mech. Oxygen Activ. (Hayaishi, O., ed.) Academic Press, New York, , 245-283.
Organisms: Pseudomonas fluorescens, Pseudomonas putida, Pseudomonas putida 1
Protein: 01 [Pseudomonas putida, Pseudomonas putida 1]
Substrates and products: 3-cresol + NADH + O2 -> 3-methylcatechol + NAD+ + H2O (nonsubstrate effector, which increases NADH oxidase activity without being hydroxylated) [Pseudomonas fluorescens, Pseudomonas putida, Pseudomonas putida 1]; orcinol + NADH + O2 -> 2,3,5-trihydroxytoluene + NAD+ + H2O (highly specific for orcinol, i.e. 5-methyl-1,3-benzenediol) [Pseudomonas fluorescens, Pseudomonas putida, Pseudomonas putida 1]; resorcinol + NADH + O2 -> hydroxyquinol + NAD+ + H2O (hydroxylated to a limited extent) [Pseudomonas fluorescens, Pseudomonas putida, Pseudomonas putida 1]; resorcinol + NADH + O2 -> hydroxyquinol + NAD+ + H2O (behaves both as a substrate and a nonsubstrate effector) [Pseudomonas fluorescens]
Cofactors: 3-Acetyl pyridine nucleotide (reduced) [Pseudomonas fluorescens, Pseudomonas putida]; FAD (flavoprotein) [Pseudomonas fluorescens, Pseudomonas putida]; FAD (1 mol of FAD per mol of protein) [Pseudomonas putida]; NADH (the best donor) [Pseudomonas fluorescens, Pseudomonas putida]; NADPH [Pseudomonas fluorescens, Pseudomonas putida]
Activators (+): m-cresol (increases activity) [Pseudomonas fluorescens, Pseudomonas putida]
Subunits: monomer (1 * 60000-70000) [Pseudomonas putida]
Molecular weight: 60000-70000 Da (gel filtration) [Pseudomonas putida]

Sahasrabudhe, S.R.; Lala, D.; Modi, V.V. Degradation of orcinol by Aspergillus niger (1986), Can. J. Microbiol., 32, 535-538.
Organisms: Aspergillus niger
Natural substrates and products: orcinol + NADH + O2 -> 2,3,5-trihydroxytoluene + NAD+ + H2O
Cofactors: NADH
Specific activity: at different time intervals

Otha, Y.; Ribbons, D.W. Crystallization of orcinol hydroxylase from Pseudomonas putida (1970), FEBS Lett., 11, 189-192.
Organisms: Pseudomonas putida, Pseudomonas putida 1
Protein: 01 [Pseudomonas putida, Pseudomonas putida 1]
Substrates and products: orcinol + NADH + O2 -> 2,3,5-trihydroxytoluene + NAD+ + H2O [Pseudomonas putida, Pseudomonas putida 1]
Cofactors: FAD (flavoprotein) [Pseudomonas putida]; FAD (1 mol of FAD per mol of protein) [Pseudomonas putida]; NADH [Pseudomonas putida]
Specific activity: 12.9 µmol/min/mg [Pseudomonas putida]
Molecular weight: 70000 Da (ultracentrifugation) [Pseudomonas putida]
pH optimum: 6.8 (assay at) [Pseudomonas putida]
Crystal structure: in 2-3 days by addition of ammonium sulfate until turbidity [Pseudomonas putida]
Purification: using protamine sulfate treatment, column chromatography on DEAE-cellulose, Sephadex G-100, Sephadex G-75, a second DEAE-cellulose column chromatography and crystallization [Pseudomonas putida]

Ribbons, D.W.; Ohta, Y.; Higgins, I.J. Specificity of a catabolic pathway--a lesson learned from indirect assays (1971), J. Bacteriol., 106, 702-703.
Organisms: Pseudomonas putida, Pseudomonas putida 1
Protein: 01 [Pseudomonas putida, Pseudomonas putida 1]
Substrates and products: orcinol + NADH + O2 -> 2,3,5-trihydroxytoluene + NAD+ + H2O (highly specific for orcinol, i.e. 5-methyl-1,3-benzenediol) [Pseudomonas putida, Pseudomonas putida 1]

Ryerson, C.C.; Walsh, C. The stereochemistry of NADH utilization by the flavoenzyme monooxygenase orcinol hydroxylase (1979), J. Biol. Chem., 254, 4349-4351.
Organisms: Pseudomonas putida, Pseudomonas putida 1
Protein: 01 [Pseudomonas putida, Pseudomonas putida 1]
Substrates and products: 3-cresol + NADH + O2 -> 3-methylcatechol + NAD+ + H2O (20 to 70% coupled in various assays) [Pseudomonas putida, Pseudomonas putida 1]; orcinol + NADH + O2 -> 2,3,5-trihydroxytoluene + NAD+ + H2O [Pseudomonas putida, Pseudomonas putida 1]; resorcinol + NADH + O2 -> hydroxyquinol + NAD+ + H2O (the enzyme processes resorcinol to hydroxylated product 66% of the time) [Pseudomonas putida, Pseudomonas putida 1]
Cofactors: NADH (4R stereospecificity with respect to dihydronicotinamide oxidation with the substrates: orcinol, resorcinol and m-cresol) [Pseudomonas putida]
KM: 0.026 mM for orcinol [Pseudomonas putida]; 0.17 mM for NADH [Pseudomonas putida]; 0.17 mM for 3-cresol [Pseudomonas putida]; 0.22 mM for resorcinol [Pseudomonas putida]
Specific activity: 37 µmol/min/mg [Pseudomonas putida]
pH optimum: 6.8 (assay at) [Pseudomonas putida]

Ribbons, D.W.; Ohta, Y.; Higgins, I.J. Electron transport in a flavoprotein, orcinol hydroxylase (1972), Mol. Basis of Electron Transp. (Proc. Miami Winter Symp. , Schultz, J. , Cameron, B. F. , eds. ), 4, 251-274.
Organisms: Pseudomonas putida, Pseudomonas putida 1
Protein: 01 [Pseudomonas putida, Pseudomonas putida 1]
Substrates and products: orcinol + NADH + O2 -> 2,3,5-trihydroxytoluene + NAD+ + H2O [Pseudomonas putida, Pseudomonas putida 1]; resorcinol + NADH + O2 -> hydroxyquinol + NAD+ + H2O [Pseudomonas putida, Pseudomonas putida 1]
Cofactors: NADH (mixed type 4R,4S stereospecificity with respect to dihydronicotinamide oxidation with the substrates m-cresol and resorcinol, 4R chirality with orcinol) [Pseudomonas putida]

Ohta, Y.; Ribbons, D.W. Bacterial metabolism of resorcinylic compounds: purification and properties of orcinol hydroxylase and resorcinol hydroxylase from Pseudomonas putida ORC (1976), Eur. J. Biochem., 61, 259-269.
Organisms: Pseudomonas putida, Pseudomonas putida ORC
Protein: ORC [Pseudomonas putida, Pseudomonas putida ORC]
Substrates and products: 3-chlorophenol + NADH + O2 -> ? (33% of activity with orcinol) [Pseudomonas putida]; 3-cresol + NADH + O2 -> 3-methylcatechol + NAD+ + H2O (11-14% of the activity with orcinol) [Pseudomonas putida, Pseudomonas putida ORC]; 3-ethylphenol + NADH + O2 -> ? (30% of activity with orcinol) [Pseudomonas putida]; 3-trifluoromethylphenol + NADH + O2 -> ? (94% of activity with orcinol) [Pseudomonas putida, Pseudomonas putida ORC]; orcinol + NADH + O2 -> 2,3,5-trihydroxytoluene + NAD+ + H2O [Pseudomonas putida, Pseudomonas putida ORC]; resorcinol + NADH + O2 -> hydroxyquinol + NAD+ + H2O (23% of activity with orcinol) [Pseudomonas putida, Pseudomonas putida ORC]
Cofactors: FAD (flavoprotein) [Pseudomonas putida]; FAD (1 mol of FAD per mol of protein) [Pseudomonas putida]; NADH [Pseudomonas putida]; NADPH [Pseudomonas putida]
Specific activity: 11.7 µmol/min/mg [Pseudomonas putida]
Subunits: monomer (1 * 70000, SDS-PAGE) [Pseudomonas putida]
Molecular weight: 68000 Da (gel filtration) [Pseudomonas putida]; 70000 Da (1 * 70000, SDS-PAGE) [Pseudomonas putida]
pH optimum: 6.8 (assay at) [Pseudomonas putida]
Temperature optimum: 30 °C (assay at) [Pseudomonas putida]
Purification: ORC, using protamine sulfate treatment, column chromatography on DEAE-cellulose, Sephadex G-100, Sephadex G-75 and a second DEAE-cellulose column chromatography [Pseudomonas putida]

Ohta, Y.; Higgins, I.J.; Ribbons, D.W. Metabolism of resorcinylic compounds by bacteria. Purification and properties of orcinol hydroxylase from Pseudomonas putida 01 (1975), J. Biol. Chem., 250, 3814-3825.
Organisms: Pseudomonas putida, Pseudomonas putida 1
Protein: 01 [Pseudomonas putida, Pseudomonas putida 1]
Substrates and products: 3-cresol + NADH + O2 -> 3-methylcatechol + NAD+ + H2O (nonsubstrate effector, which increases NADH oxidase activity without being hydroxylated) [Pseudomonas putida, Pseudomonas putida 1]; 3-ethylphenol + NADH + O2 -> ? (no substrate, mimic orcinol as effector) [Pseudomonas putida, Pseudomonas putida 1]; 4-bromoresorcinol + NADH + O2 -> ? [Pseudomonas putida]; 4-methylresorcinol + NADH + O2 -> ? [Pseudomonas putida]; reduced orcinol hydroxylase is able to transfer reducing equivalents to a variety of electron acceptors, other than oxygen. These include free FAD, ferricyanide, cytochrome c, acetylpyridine-NAD and tetrazolium salts [Pseudomonas putida, Pseudomonas putida 1]; orcinol + 3-acetylpyridine-NADH + H+ + O2 <=> 2,3,5-trihydroxytoluene + 3-acetylpyridine-NAD+ + H2O [Pseudomonas putida]; orcinol + NADH + O2 -> 2,3,5-trihydroxytoluene + NAD+ + H2O [Pseudomonas putida, Pseudomonas putida 1]; resorcinol + NADH + O2 -> hydroxyquinol + NAD+ + H2O [Pseudomonas putida, Pseudomonas putida 1]
Cofactors: 3-Acetyl pyridine nucleotide (reduced) [Pseudomonas putida]; FAD (flavoprotein) [Pseudomonas putida]; FAD (1 mol of FAD per mol of protein) [Pseudomonas putida]; NADH [Pseudomonas putida]; NADPH [Pseudomonas putida]
Activators (+): m-cresol (increases activity) [Pseudomonas putida]
Inhibitors (-): 1,3-Dimethoxybenzene (45% inhibition at 1.7 mM) [Pseudomonas putida]; 2-Hydroxy-4-methoxybenzoate (68% inhibition at 1.7 mM) [Pseudomonas putida]; 2-Methylresorcinol (27% inhibition at 1.7 mM) [Pseudomonas putida]; 2-Nitroorcinol (64% inhibition at 1.7 mM) [Pseudomonas putida]; 3,4-dimethylphenol (54% inhibition at 1.7 mM) [Pseudomonas putida]; 3,5-Dihydroxybenzoate (59% inhibition at 1.7 mM) [Pseudomonas putida]; 3,5-Dimethylphenol (68% inhibition at 1.7 mM) [Pseudomonas putida]; 3-Hydroxybenzaldehyde (23% inhibition at 1.7 mM) [Pseudomonas putida]
KM: 0.03 mM for orcinol (cofactor: NADH) [Pseudomonas putida]; 0.05 mM for orcinol (cofactor: 3-acetylpyridine NADH) [Pseudomonas putida]; 0.07 mM for O2 [Pseudomonas putida]; 0.085 mM for orcinol (cofactor: NADPH) [Pseudomonas putida]; 0.13 mM for NADH (substrate: orcinol) [Pseudomonas putida]; 0.19 mM for resorcinol [Pseudomonas putida]; 0.65 mM for 3-acetylpyridine-NADH (substrate: orcinol) [Pseudomonas putida]; 2.5 mM for NADH (substrate: resorcinol) [Pseudomonas putida]
kcat: 26 s-1 for orcinol (crystalline enzyme) [Pseudomonas putida]
Specific activity: 2.8 µmol/min/mg (apoenzyme without flavin addition) [Pseudomonas putida]; 3.5 µmol/min/mg (apoenzyme with addition of FMN) [Pseudomonas putida]; 14.7 µmol/min/mg (apoenzyme with addition of FAD) [Pseudomonas putida]; 18 µmol/min/mg (holoenzyme) [Pseudomonas putida]; 24 µmol/min/mg [Pseudomonas putida]
Subunits: monomer (1 * 68000, SDS-PAGE) [Pseudomonas putida]
Molecular weight: 63000 Da (gel filtration) [Pseudomonas putida]; 65000 Da (sedimentation equilibrium) [Pseudomonas putida]; 68000 Da (1 * 68000, SDS-PAGE) [Pseudomonas putida]
pH optimum: difficult to evaluate, because the values do not take into account the nonenzymic oxidation rate of the product of the reaction [Pseudomonas putida]; 6.8 (assay at) [Pseudomonas putida]
pH stability: 7 (highest stability) [Pseudomonas putida]
Stability: thiol reagents, e.g. 2-mercaptoethanol, stabilize [Pseudomonas putida]
Storage: 4°C, stabilized by thiol reagents, e.g. 2-mercaptoethanol, some days [Pseudomonas putida]
Purification: using protamine sulfate treatment, DEAE-cellulose column chromatography, ammonium sulfate treatment and column chromatography on Sephadex G-100 followed by ammonium sulfate treatment and column chromatography on hydroxylapatite [Pseudomonas putida]
Renaturation: most of the activity of the apoenzyme is reconstituted by the addition of FAD, FMN is a poor substitute for FAD [Pseudomonas putida]

Higgins, I.J.; Ribbons, D.W. Stereospecificity of hydride transfer in the flavin mono-oxygenase orcinol hydroxylase (1972), Biochem. J., 127, 65P.
Organisms: Pseudomonas putida
Substrates and products: 3-cresol + NADH + O2 -> 3-methylcatechol + NAD+ + H2O (nonsubstrate effector, which increases NADH oxidase activity without being hydroxylated); orcinol + NADH + O2 -> 2,3,5-trihydroxytoluene + NAD+ + H2O; resorcinol + NADH + O2 -> hydroxyquinol + NAD+ + H2O (hydroxylated to a limited extent)
Cofactors: 3-Acetyl pyridine nucleotide (reduced); FAD (flavoprotein); NADH (4R stereospecificity for the transfer of hydride, substrate: orcinol); NADPH